STAT92E dimer dephosphorylated in the nucleus and transported to the cytosol

Organism: Drosophila melanogaster
Source: Reactome R-DME-210693

Spatzle (SPZ) dimer binding leads to Toll (TL) receptor homodimerisation and activation.
PMID: 16794031

Parent pathway: Dephosphorylation by PTP61F phosphatases

Steps:

Step 1. Phosphorylated STAT92E dimer is dephosphorylated by PTP61F isoform 2
Inputs: Phospho STAT92E dimer
Outputs: 2 STAT92E + 2 Pi
Compartment: nucleoplasm
Catalysed by: PTP61F isoform 2, protein tyrosine phosphatase activity (EC 3.1.3.48)
An alternative spliced form of the protein tyrosine phosphatase, PTP61FC (PTP61F isoform 2) is active in the nucleus and dephosphorylates the phosphorylated STAT92E dimer on Tyr711 resulting in its dissociation.
Where:
  Phospho STAT92E dimer = complex of 2 Phospho STAT92E
  Phospho STAT92E: with O4'-phospho-L-tyrosine at 711
PMID: 8463208, 16094372
Follows, from another pathway: Phosphorylated STAT92E dimer transports from the cytosol to the nucleus (in Formation of the activated STAT92E dimer and transport to the nucleus)

Participating genes (2): Ptp61F, Stat92E